# S-adenosyl-L-methionine:tRNA(Phe) {7-[(3S)-3-amino-3-(methoxycarbonyl)propyl]wyosine37-N}-methyltransferase (carbon dioxide-adding)
KEGG reaction R10587

[Equation]
7-[(3S)-3-Amino-3-(methoxycarbonyl)propyl]wyosine in tRNA(Phe) + S-Adenosyl-L-methionine + CO2 <=> Wybutosine in tRNA(Phe) + S-Adenosyl-L-homocysteine

[Compounds]
* CO2 (C00011, CO2)
* S-Adenosyl-L-methionine (C00019, C15H22N6O5S)
* S-Adenosyl-L-homocysteine (C00021, C14H20N6O5S)
* 7-[(3S)-3-Amino-3-(methoxycarbonyl)propyl]wyosine in tRNA(Phe) (C20659, C19H27N6O10P(C5H8O6PR)n(C5H8O6PR)n)
* Wybutosine in tRNA(Phe) (C20660, C21H29N6O12P(C5H8O6PR)n(C5H8O6PR)n)

[Substrate-product pairs]
* S-Adenosyl-L-methionine / S-Adenosyl-L-homocysteine (RC00003)
* 7-[(3S)-3-Amino-3-(methoxycarbonyl)propyl]wyosine in tRNA(Phe) / Wybutosine in tRNA(Phe) (RC00745)

[Enzymes]
* tRNAPhe {7-[3-amino-3-(methoxycarbonyl)propyl]wyosine37-N}-methoxycarbonyltransferase (EC 2.3.1.231)

[Orthologs]
* tRNA wybutosine-synthesizing protein 4 (PPM2, LCMT2, K15451): human LCMT2; budding yeast PPM2; Arabidopsis SBI1

[Cross-references]
* RHEA: 37122
